Model showing that the EMB-triggering regulatory pathway through EtbR enhances the INH sensitivity of M
Molecular mechanism of the synergistic activity of ethambutol and isoniazid against Mycobacterium tuberculosis. Chen Zhu, et al. J Biol Chem. 2018 Oct 26;293(43):16741-16750. PMC6204910, Figure 6

Model showing that the EMB-triggering regulatory pathway through EtbR enhances the INH sensitivity of M. tuberculosis. The solid orange discs with a notch represent EtbR, the repressor protein to both etbR and inhA. The solid green triangle represents the EMB molecule; it can bind with EtbR and enhances its DNA-binding activity, thus down-regulating the expression of inhA (color diamond bar, inhA operon). Less InhA (short blue round bars) makes cells more sensitive to INH radicals (small purple bent bars).

Candidate Homo sapiens genes, from OCR of the figure and alias matching: INHA
